Relations of Homo sapiens ACACB in HumanCyc, through Pathway Commons
These relations were computed from reaction records, so a cited paper may support only one of the underlying steps.

ACACB catalyses a step that follows the step catalysed by ABHD14B [PMID 20952656, 31478652]; ACAA1 [PMID 6766863, 11330072, 20952656]; ACAA2 [PMID 7649996, 7775433, 7923814, 9469587, 9568246, 9819701 and 11 more]; ACAT1 [PMID 676035, 5725512, 10677481, 17371050, 20952656]; ACAT2 [PMID 15733928, 20952656]; ACLY [PMID 2295639, 20952656, 22718913]; ACSS1 [PMID 4326157, 10677481, 11150295, 20952656]; ACSS2 [PMID 10843999, 12623130, 20952656]; ACSS3 [PMID 20952656]; ALDH1B1 [PMID 20952656]; ALDH3A1 [PMID 20952656]; ALDH3B1 [PMID 20952656]; ALDH3B2 [PMID 20952656]; ALDH6A1 [PMID 1527093, 6418146, 10677481, 10947204, 20952656]; HADHB [PMID 7649996, 7775433, 7923814, 9469587, 9568246, 9819701 and 10 more]; HMGCL [PMID 8027038, 10677481, 11129331, 20952656]; HMGCLL1 [PMID 20952656, 22865860]; SCP2 [PMID 10706581, 20952656]; SLC4A10 [PMID 14722772, 20952656]; SLC4A5 [PMID 11788353, 20952656]; SLC4A8 [PMID 11133997, 14722772, 20952656].
ACACB catalyses a step that precedes the step catalysed by ELOVL1 [PMID 20952656, 23689133]; ELOVL2 [PMID 12371743, 20952656]; ELOVL4 [PMID 11138005, 15189125, 18329855, 20952656]; ELOVL5 [PMID 10970790, 20952656]; ELOVL6 [PMID 11567032, 20952656]; ELOVL7 [PMID 20952656, 21959040]; FASN [PMID 2669958, 7567999, 11756679, 15507492, 20952656]; MLYCD [PMID 10455107, 10677481, 12123667, 12955715, 20952656].
ACACB controls consumption of acetyl-CoA(4-) [PMID 10677481, 20952656]; hydrogencarbonate [PMID 10677481, 20952656].
ACACB controls production of malonyl-CoA(5-) [PMID 10677481, 20952656].